Organism: Alkalilimnicola ehrlichii (strain ATCC BAA-1101 / DSM 17681 / MLHE-1)

Sub-pathway: L-leucine from 3-methyl-2-oxobutanoate
Step 2 of 4: 3-isopropylmalate dehydratase large subunit, gene leuC (Mlg_1228), UniProt Q0A9B0, EC 4.2.1.33
  (2R,3S)-3-isopropylmalate = (2S)-2-isopropylmalate [RHEA:32287]
  Cofactors: [4Fe-4S] cluster
  Evidence for the pathway: by sequence model
Step 2 of 4: 3-isopropylmalate dehydratase small subunit, gene leuD (Mlg_1229), UniProt Q0A9A9, EC 4.2.1.33
  (2R,3S)-3-isopropylmalate = (2S)-2-isopropylmalate [RHEA:32287]
  Function: Catalyzes the isomerization between 2-isopropylmalate and 3-isopropylmalate, via the formation of 2-isopropylmaleate.
  Evidence for the pathway: by sequence model

Pathway: L-leucine biosynthesis (amino-acid biosynthesis) in Alkalilimnicola ehrlichii (strain ATCC BAA-1101 / DSM 17681 / MLHE-1).
